Steroid-type antiandrogen
KEGG drug group DG01623

## Class
* Antineoplastic
* DG01591  Androgen receptor antagonist

## Members
* Cyproterone
* D07766  Cyproterone (INN)
* D01368  Cyproterone acetate (JAN/USAN)
* D09701  Abiraterone acetate (JAN/USP)  <JP/US>
* D01329  Oxendolone (JAN/USAN/INN)
* D03079  Benorterone (USAN/INN)
* D06191  Topterone (USAN/INN)
* D06357  Zanoterone (USAN/INN)
* D10125  Galeterone (USAN)
